Regulated operon: yxkD
Species: Bacillus subtilis 168
Database: DBTBS 4.1

Genes
Genes Synonyms Direction Genome position Function COG ID
yxkD
- 3987927..3988763 COG1284S

Operon evidence: Northern blotting (1.1 kb transcript); upstream and downstream gene are on the opposite strand
Reference: Yoshida K, et al. (2000)

Promoters

No Data

Terminator

Terminator sequence Absolute position Position from stop codon Free energy [kcal/mol] Downstream of
AAAAATCCCTCTGTACTTGAAACAGAGGGATTTTTTCATTTAGAA
     >>>>>>>>>       <<<<<<<<<
3987895..3987919
8..32
-17.0
yxkD
